RHEA:32075: (13E)-labda-7,13-dien-15-ol synthase

Enzyme classification: EC 3.1.7.10, (13E)-labda-7,13-dien-15-ol synthase
Equation: geranylgeranyl diphosphate + H2O = (13E)-labda-7,13-dien-15-ol + diphosphate
Participants:
- geranylgeranyl diphosphate [geranylgeranyl diphosphate(3−)]: CHEBI:57533; formula C20H33O7P2, charge -3; SMILES CC(C)=CCCC(C)=CCCC(C)=CCCC(C)=CCOP(=O)([O-])OP(=O)([O-])[O-]
- H2O [water]: CHEBI:15377; formula H2O, charge 0; SMILES O
- (13E)-labda-7,13-dien-15-ol: CHEBI:63683; formula C20H34O, charge 0; SMILES CC1=CC[C@H]2C(C)(C)CCC[C@]2(C)[C@H]1CC/C(C)=C/CO
- diphosphate [diphosphate(3−)]: CHEBI:33019; formula HO7P2, charge -3; SMILES O=P([O-])([O-])OP(=O)([O-])O
Reaction SMILES (left to right): CC(C)=CCCC(C)=CCCC(C)=CCCC(C)=CCOP(=O)([O-])OP(=O)([O-])[O-].[H]O[H]>>[H][C@]1(CC/C(C)=C/CO)C(C)=CC[C@@]2([H])C(C)(C)CCC[C@]12C.O=P([O-])([O-])OP(=O)([O-])O
Status: approved, chemically balanced.
Gene Ontology function: GO:0102305 (13E)-labda-7,13-dien-15-ol synthase activity
Cross-references: MetaCyc RXN-12892; KEGG R09874
Comment: Multi-step reaction: RHEA:32071 + RHEA:32079.

Enzymes curated in Swiss-Prot (1 proteins, 1 organisms):
- Selaginella moellendorffii (Gemmiferous spikemoss) (Kungiselaginella moellendorffii): SELMODRAFT_120716, (13E)-labda-7,13-dien-15-ol synthase (G1DGI7; experimental; PMID:21751328)

Literature: PMID:21751328
